Reaction: 4-Coumaroyl-CoA + 4-Coumaryl alcohol <-> Coenzyme A + 4-Coumaryl-4-coumarate (SABIO-RK)

Oryza sativa: Acyltransferases (EC 2.3.1).
  4-Coumaryl alcohol + 4-Coumaroyl-CoA => Coenzyme A + 4-Coumaryl-4-coumarate; recombinant; pH 6; concentration(4-Coumaroyl-CoA) 1e-05 to 0.001 M, concentration(unknown compound) 0.001 mg/ml, Km(4-Coumaroyl-CoA) 0.000281 ± 6.2e-05 M, Vmax 6.15e-05 ± 5.3e-06 mol s^-1 g^-1, kcat/Km(4-Coumaroyl-CoA) 1.04e+04 M^-1 s^-1, concentration(4-Coumaryl alcohol) 0.001 M, kcat 2.93 s^-1
Oryza sativa: Acyltransferases (EC 2.3.1), AT4 (Q5JNT2). Source: Identification of grass-specific enzyme that acylates monolignols with p-coumarate (PMID 22267741).
  4-Coumaroyl-CoA + 4-Coumaryl alcohol => Coenzyme A + 4-Coumaryl-4-coumarate; recombinant; pH 6; concentration(4-Coumaroyl-CoA) 0.001 M, Km(4-Coumaryl alcohol) 0.000141 ± 1.4e-05 M, concentration(4-Coumaryl alcohol) 5e-06 to 0.001 M, Vmax 5.42e-05 ± 2.08e-06 mol s^-1 g^-1, kcat/Km(4-Coumaryl alcohol) 1.83e+04 M^-1 s^-1, concentration(unknown compound) 0.001 mg/ml, kcat 2.58 s^-1